Triglucosyl-1,2 distearoylglycerol (cpd15709) in ModelSEED biochemistry

formula C57H106O20, charge 0, mass 1110.0

Formed in:
- UDP-glucose + Diglucosyl-1,2 distearoylglycerol <=> UDP + H+ + Triglucosyl-1,2 distearoylglycerol (rxn10246)
Consumed in:
- 0.01816 phosphatidylethanolamine ditetradecanoyl + 0.07327 phosphatidylethanolamine dihexadecanoyl + 0.02483 phosphatidylethanolamine dioctadecanoyl + 0.005699 Phosphatidylglycerol ditetradecanoyl + 0.02308 Phosphatidylglycerol dihexadecanoyl + 0.007846 Phosphatidylglycerol dioctadecanoyl + 0.05369 Diisoheptadecanoylphosphatidylethanolamine + 0.1262 Dianteisoheptadecanoylphosphatidylethanolamine + 0.008684 Diisotetradecanoylphosphatidylethanolamine + 0.1459 Diisopentadecanoylphosphatidylethanolamine + 0.2473 Dianteisopentadecanoylphosphatidylethanolamine + 0.0341 Diisohexadecanoylphosphatidylethanolamine + 0.008709 Triglucosyl-1,2 dipalmitoylglycerol + 0.002095 Triglucosyl-1,2 dimyristoylglycerol + 0.003029 Triglucosyl-1,2 distearoylglycerol + 0.006468 Triglucosyl-1,2 diisoheptadecanoylglycerol + 0.0152 Triglucosyl-1,2 dianteisoheptadecanoylglycerol + 0.001002 Triglucosyl-1,2 diisotetradecanoylglycerol + 0.0171 Triglucosyl-1,2 diisopentadecanoylglycerol + 0.02897 Triglucosyl-1,2 dianteisopentadecanoylglycerol + 0.004053 Triglucosyl-1,2 diisohexadecanoylglycerol + 0.01694 Diisoheptadecanoylphosphatidylglycerol + 0.03982 Dianteisoheptadecanoylphosphatidylglycerol + 0.002726 Diisotetradecanoylphosphatidylglycerol + 0.04589 Diisopentadecanoylphosphatidylglycerol + 0.07776 Dianteisopentadecanoylphosphatidylglycerol + 0.01074 Diisohexadecanoylphosphatidylglycerol + 0.01447 Diglucosyl-1,2 dipalmitoylglycerol + 0.003517 Diglucosyl-1,2 dimyristoylglycerol + 0.004989 Diglucosyl-1,2 distearoylglycerol + 0.0107 Diglucosyl-1,2 diisoheptadecanoylglycerol + 0.02515 Diglucosyl-1,2 dianteisoheptadecanoylglycerol + 0.001682 Diglucosyl-1,2 diisotetradecanoylglycerol + 0.02855 Diglucosyl-1,2 diisopentadecanoylglycerol + 0.04838 Diglucosyl-1,2 dianteisopentadecanoylglycerol + 0.006735 Diglucosyl-1,2 diisohexadecanoylglycerol + 0.01119 Monoglucosyl-1,2 dipalmitoylglycerol + 0.00276 Monoglucosyl-1,2 dimyristoylglycerol + 0.003807 Monoglucosyl-1,2 distearoylglycerol + 0.008216 Monoglucosyl-1,2 diisoheptadecanoylglycerol + 0.01931 Monoglucosyl-1,2 dianteisoheptadecanoylglycerol + 0.00132 Monoglucosyl-1,2 diisotetradecanoylglycerol + 0.02224 Monoglucosyl-1,2 diisopentadecanoylglycerol + 0.03768 Monoglucosyl-1,2 dianteisopentadecanoylglycerol + 0.005208 Monoglucosyl-1,2 diisohexadecanoylglycerol + 0.002845 Palmitoyllysylphophatidylglycerol + 0.0006934 Myristoyllysylphophatidylglycerol + 0.0009777 Stearoyllysylphophatidylglycerol + 0.0021 Isoheptadecanoyllysylphophatidylglycerol + 0.004935 Anteisoheptadecanoyllysylphophatidylglycerol + 0.0003316 Isotetradecanoyllysylphophatidylglycerol + 0.005621 Isopentadecanoyllysylphophatidylglycerol + 0.009523 Anteisopentadecanoyllysylphophatidylglycerol + 0.001324 Isohexadecanoyllysylphophatidylglycerol + 0.0005977 Palmitoylcardiolipin (B. subtilis) + 0.0001484 Myristoylcardiolipin (B. subtilis) + 0.0002022 Stearoylcardiolipin (B. subtilis) + 0.0004375 Isoheptadecanoylcardiolipin (B. subtilis) + 0.001028 Anteisoheptadecanoylcardiolipin (B. subtilis) + 0.001192 Isopentadecanoylcardiolipin (B. subtilis) + 0.002019 Anteisopentadecanoylcardiolipin (B. subtilis) + 0.0002781 Isohexadecanoylcardiolipin (B. subtilis) <=> Lipid composition of B. subtilis (rxn10201)
- 0.0115188 Phosphatidylglycerol ditetradecanoyl + 0.0466491 Phosphatidylglycerol dihexadecanoyl + 0.0158583 Phosphatidylglycerol dioctadecanoyl + 0.0176025 Triglucosyl-1,2 dipalmitoylglycerol + 0.00423439 Triglucosyl-1,2 dimyristoylglycerol + 0.00612218 Triglucosyl-1,2 distearoylglycerol + 0.0130731 Triglucosyl-1,2 diisoheptadecanoylglycerol + 0.0307221 Triglucosyl-1,2 dianteisoheptadecanoylglycerol + 0.00202523 Triglucosyl-1,2 diisotetradecanoylglycerol + 0.0345623 Triglucosyl-1,2 diisopentadecanoylglycerol + 0.0585539 Triglucosyl-1,2 dianteisopentadecanoylglycerol + 0.00819188 Triglucosyl-1,2 diisohexadecanoylglycerol + 0.0342389 Diisoheptadecanoylphosphatidylglycerol + 0.0804838 Dianteisoheptadecanoylphosphatidylglycerol + 0.00550976 Diisotetradecanoylphosphatidylglycerol + 0.0927524 Diisopentadecanoylphosphatidylglycerol + 0.157168 Dianteisopentadecanoylphosphatidylglycerol + 0.0217076 Diisohexadecanoylphosphatidylglycerol + 0.0292466 Diglucosyl-1,2 dipalmitoylglycerol + 0.00710852 Diglucosyl-1,2 dimyristoylglycerol + 0.0100837 Diglucosyl-1,2 distearoylglycerol + 0.0216267 Diglucosyl-1,2 diisoheptadecanoylglycerol + 0.0508329 Diglucosyl-1,2 dianteisoheptadecanoylglycerol + 0.00339964 Diglucosyl-1,2 diisotetradecanoylglycerol + 0.057705 Diglucosyl-1,2 diisopentadecanoylglycerol + 0.0977851 Diglucosyl-1,2 dianteisopentadecanoylglycerol + 0.0136127 Diglucosyl-1,2 diisohexadecanoylglycerol + 0.0226171 Monoglucosyl-1,2 dipalmitoylglycerol + 0.00557848 Monoglucosyl-1,2 dimyristoylglycerol + 0.00769467 Monoglucosyl-1,2 distearoylglycerol + 0.0166061 Monoglucosyl-1,2 diisoheptadecanoylglycerol + 0.0390292 Monoglucosyl-1,2 dianteisoheptadecanoylglycerol + 0.00266797 Monoglucosyl-1,2 diisotetradecanoylglycerol + 0.0449513 Monoglucosyl-1,2 diisopentadecanoylglycerol + 0.0761584 Monoglucosyl-1,2 dianteisopentadecanoylglycerol + 0.0105264 Monoglucosyl-1,2 diisohexadecanoylglycerol + 0.00575028 Palmitoyllysylphophatidylglycerol + 0.00140149 Myristoyllysylphophatidylglycerol + 0.00197612 Stearoyllysylphophatidylglycerol + 0.0042445 Isoheptadecanoyllysylphophatidylglycerol + 0.00997457 Anteisoheptadecanoyllysylphophatidylglycerol + 0.000670226 Isotetradecanoyllysylphophatidylglycerol + 0.0113611 Isopentadecanoyllysylphophatidylglycerol + 0.0192478 Anteisopentadecanoyllysylphophatidylglycerol + 0.00267606 Isohexadecanoyllysylphophatidylglycerol + 0.00120806 Palmitoylcardiolipin (B. subtilis) + 0.000299945 Myristoylcardiolipin (B. subtilis) + 0.000408685 Stearoylcardiolipin (B. subtilis) + 0.00088427 Isoheptadecanoylcardiolipin (B. subtilis) + 0.00207778 Anteisoheptadecanoylcardiolipin (B. subtilis) + 0.00240926 Isopentadecanoylcardiolipin (B. subtilis) + 0.00408078 Anteisopentadecanoylcardiolipin (B. subtilis) + 0.000562093 Isohexadecanoylcardiolipin (B. subtilis) <=> Lipid composition of B. subtilis (rxn13568)